Organism: Staphylococcus aureus (strain MSSA476)

Member: D-alanine--D-alanyl carrier protein ligase, gene dltA (SAS0802), UniProt Q6GAZ4, EC 6.2.1.54
  holo-[D-alanyl-carrier protein] + D-alanine + ATP = D-alanyl-[D-alanyl-carrier protein] + AMP + diphosphate [RHEA:55132]
  Location: Cytoplasm
  Function: Catalyzes the first step in the D-alanylation of lipoteichoic acid (LTA), the activation of D-alanine and its transfer onto the D-alanyl carrier protein (Dcp) DltC. In an ATP-dependent two-step reaction, forms a high energy D-alanyl-AMP intermediate, followed by transfer of the D-alanyl residue as a thiol ester to the phosphopantheinyl prosthetic group of the Dcp. D-alanylation of LTA plays an important role in modulating the properties of the cell wall in Gram-positive bacteria, influencing the net charge of the cell wall.
  Evidence for the pathway: by sequence model
Member: D-alanyl carrier protein, gene dltC (SAS0804), UniProt Q6GAZ2
  Location: Cytoplasm
  Function: Carrier protein involved in the D-alanylation of lipoteichoic acid (LTA). The loading of thioester-linked D-alanine onto DltC is catalyzed by D-alanine--D-alanyl carrier protein ligase DltA. The DltC-carried D-alanyl group is further transferred to cell membrane phosphatidylglycerol (PG) by forming an ester bond, probably catalyzed by DltD. D-alanylation of LTA plays an important role in modulating the properties of the cell wall in Gram-positive bacteria, influencing the net charge of the cell wall.
  Evidence for the pathway: by sequence model
Member: Proton-coupled antiporter flippase LtaA, gene ltaA (SAS0885), UniProt Q6GAR1
  Location: Cell membrane; Multi-pass membrane protein
  Function: Proton-coupled antiporter flippase that catalyzes the translocation, from the inner to the outer leaflet of the cell membrane, of the lipid-linked disaccharide (anchor-LLD) that anchors lipoteichoic acids (LTA) to the cell membrane.
  Evidence for the pathway: by similarity
Member: Lipoteichoic acid synthase, gene ltaS (SAS0684), UniProt Q6GBB1, EC 2.7.8.-
  Location: Cell membrane; Multi-pass membrane protein. [Processed glycerol phosphate lipoteichoic acid synthase]: Secreted
  Function: Catalyzes the polymerization of lipoteichoic acid (LTA) polyglycerol phosphate, a reaction that presumably uses phosphatidylglycerol (PG) as substrate. Is required for staphylococcal growth and cell division process (By similarity).

Pathway: lipoteichoic acid biosynthesis (cell wall biogenesis) in Staphylococcus aureus (strain MSSA476).
